3-O-(alpha-L-fucosyl)-L-threonyl-[EGF-like domain protein] (cpd43250) in ModelSEED biochemistry

Formed in:
- GDP-beta-L-fucose + L-threonyl-[EGF-like domain protein] <=> GDP + H+ + 3-O-(alpha-L-fucosyl)-L-threonyl-[EGF-like domain protein] (rxn56943)
Consumed in:
- UDP-N-acetylglucosamine + 3-O-(alpha-L-fucosyl)-L-threonyl-[EGF-like domain protein] <=> UDP + H+ + 3-O-(N-acetyl-beta-D-glucosaminyl-(1->3)-alpha-L-fucosyl)-L-threonyl-[EGF-like domain protein] (rxn56941)